Interactions between the canonical Wnt/beta-catenin pathway and PPAR gamma under aerobic glycolysis conditions in colon cancer
Interactions between PPAR Gamma and the Canonical Wnt/Beta-Catenin Pathway in Type 2 Diabetes and Colon Cancer. Yves Lecarpentier, et al. PPAR Res. 2017;2017:5879090. PMC5337359, F1

A model of interactions between the canonical Wnt/beta-catenin pathway and PPAR gamma under aerobic glycolysis conditions in colon cancer. In the absence of the Wnt ligand (“off state”), cytosolic beta-catenin is phosphorylated by GSK-3 beta. APS and AXIN combine with GSK-3 beta and beta-catenin to enhance the destruction process in the proteasome (beta-catenin proteasomal degradation: CPD). In the presence of the Wnt ligand (“on state”), Wnt binds both Frizzled and LRP5/6 receptors to initiate LRP phosphorylation and dishevelled-mediated Frizzled internalization. This leads to dissociation of the AXIN/APC/GSK-3 beta complex. Beta-catenin phosphorylation is inhibited. Thus, beta-catenin accumulates in the cytosol and then translocates to the nucleus to bind TCF-LEF cotranscription factors, which induce the Wnt-response gene transcription (PDK, MCT-1, cMyc, and cyclin D1). Glucose itself activates the Wnt pathway. PPAR gamma via APC activates CPD. PPAR gamma inhibits the beta-catenin-TCF/LEF complex. Beta-catenin binds PPAR gamma CBD. PDK inhibits the PDH complex in mitochondria. Thus pyruvate cannot be converted into acetyl-CoA and enters the TCA cycle. Myc activates LDH-A which converts cytosolic pyruvate into lactate. MCT-1 favors lactate secretion from the cytosol which favors angiogenesis. cMyc increases glutamine entry in the cytosol and mitochondria. Myc-induced glutamine enhances nucleotide synthesis. Abbreviations are as follows: adenomatous polyposis coli (APC); alpha ceto-glutarate (a-KG); beta-catenin proteasomal degradation: CPD; catenin binding domain (CBD); Dishevelled (Dsh); Frizzled (Fzd); glycogen synthase kinase-3beta (GSK-3beta); lactate dehydrogenase (LDH); low-density lipoprotein receptor-related protein 5/6 (LRP5/6); monocarboxylate lactate transporter-1 (MCT-1); peroxisome proliferator-activated receptor gamma (PPAR gamma); pyruvate dehydrogenase complex (PDH); pyruvate dehydrogenase kinase (PDK); T-cell factor/lymphoid enhancer factor (TCF/LEF); tricarboxylic acid (TCA); ∗: Wnt targets: PDK, cMyc, MCT-1, and cyclin D1.

Automatic matches of the figure's words to Homo sapiens gene names (unchecked): LRP6, LRP5, LDHA, CTNNB1, CCND1, CPD, APC
